MNXR179453: RXN-4313

Reaction: N(6)-(dimethylallyl)adenosine 5'-phosphate (MNXM2134) = indole-3-pyruvate (MNXM315) + phosphate (MNXM9)
Not balanced or not checked.
Compounds:
- N(6)-(dimethylallyl)adenosine 5'-phosphate (MNXM2134; chebi:57526), C15H20N5O7P, charge -2, SMILES CC(C)=CCNC1=NC=NC2=C1N=CN2[C@@H]1O[C@H](COP(=O)([O-])[O-])[C@@H](O)[C@H]1O
- indole-3-pyruvate (MNXM315; chebi:17640), C11H8NO3, charge -1, SMILES O=C([O-])C(=O)CC1=CNC2=C1C=CC=C2
- phosphate (MNXM9; chebi:43474), HO4P, charge -2, SMILES [H]OP(=O)([O-])[O-]

The same reaction in each source database:
- ModelSEED rxn30835 (RXN-4313; reac_766): Isopentenyl-AMP = Phosphate + Indolepyruvate
